Reaction: 3-Hydroxy-OPC6-CoA (MNXM1106938) = trans-2-Enoyl-OPC6-CoA (MNXM1363920) + H2O (WATER)
Mass and charge balanced.
Compounds:
- 3-Hydroxy-OPC6-CoA (MNXM1106938; keggC:C16333), C37H60N7O19P3S, charge 0, SMILES CC/C=C\C[C@@H]1C(=O)CC[C@@H]1CCCC(O)CC(=O)SCCNC(=O)CCNC(=O)[C@H](O)C(C)(C)COP(=O)(O)OP(=O)(O)OC[C@H]1O[C@@H](N2C=NC3=C2N=CN=C3N)[C@H](O)[C@@H]1OP(=O)(O)O
- trans-2-Enoyl-OPC6-CoA (MNXM1363920; keggC:C16332), C37H58N7O18P3S, charge 0, SMILES CC/C=C\C[C@@H]1C(=O)CC[C@@H]1CCC/C=C/C(=O)SCCNC(=O)CCNC(=O)[C@H](O)C(C)(C)COP(=O)(O)OP(=O)(O)OC[C@H]1O[C@@H](N2C=NC3=C2N=CN=C3N)[C@H](O)[C@@H]1OP(=O)(O)O
- H2O (WATER; mnx:WATER), H2O, charge 0, SMILES [H]O[H]

The same reaction in each source database:
- KEGG: 3-Hydroxy-OPC6-CoA <=> trans-2-Enoyl-OPC6-CoA + H2O
- ModelSEED: 3-Hydroxy-OPC6-CoA = H2O + trans-2-Enoyl-OPC6-CoA

Names: R07893; enoyl-CoA hydratase; medium-chain-enoyl-CoA hydratase
EC numbers: 4.2.1.17 (enoyl-CoA hydratase); 4.2.1.74 (medium-chain-enoyl-CoA hydratase)
Source identifiers: KEGG R07893, ModelSEED rxn07683
MetaNetX MNXR191304
